sc:d0220 (ZFIN:ZDB-GENE-080229-7)
Organism: Danio rerio
Type: Gene Ontology causal activity model

Annotated activities:
- ZDB-GENE-080229-7 has identical protein binding [direct assay: PMID 18296487]